Tandem Repeat Modification during Double-Strand Break Repair Induced by an Engineered TAL Effector Nuclease in Zebrafish Genome
Tandem Repeat Modification during Double-Strand Break Repair Induced by an Engineered TAL Effector Nuclease in Zebrafish Genome. Wanxu Huang, et al. PLoS One. 2013;8(12):e84176. PMC3873399, F4

Blue lines represent the genome with DSB sites, and clusters of vertical bars indicate the TR region. The DSB ends can be bound by two groups of proteins independently: the binding of DNA-dependent protein kinase (DNA-PK) complex (Ku 70 and Ku80) and the following ligase IV seals the gap by direct rejoin the broken ends, which is termed non-homologous end-joining (NHEJ) pathway (A); While the binding of MRN complex and Exo1 nuclease initiates the 5'-3' resection of the ends, which is followed by either a replication slippage pathway (B) or homologous recombination (HR) pathway (C, D). In the replication slippage pathway, the TR region forms a secondary structure and leads to mispairing between the template and the newly-synthesized DNA strand. In the HR pathway, the 3' overhang invades into the homologous template DNA (red lines) and primes DNA synthesis (dash lines) to form a structure called D-loop, which will result in a double Holliday junction (dHJ). dHJ can either be resolved by strand cleavage with or without crossover, which is referred as classical DSB repair (DSBR) pathway of HR (C), and dHJ can also be dissolved by helicases to generate a non-crossover (D). Alternatively, D-loop can be directly dissociated through a synthesis-dependent strand annealing (SDSA) pathway, which results in exclusively non-crossover products (D).
